MNXR194904: Xaa-Pro aminopeptidase

Reaction: Lys-Pro-Gln-Gln-Phe-Phe-Gly-Leu-Met-NH2 + Arg-Pro = substance P + H2O
Not balanced or not checked.
Compounds:
- Lys-Pro-Gln-Gln-Phe-Phe-Gly-Leu-Met-NH2 (MNXM1137269; sabiorkM:31592)
- Arg-Pro (MNXM1368505; sabiorkM:26149), C11H21N5O3, charge 0, SMILES N=C(N)NCCCC(N)C(=O)N1CCCC1C(=O)O
- substance P (MNXM740666; chebi:190692), C63H101N18O13S, charge 3, SMILES CSCC[C@H](NC(=O)[C@H](CC(C)C)NC(=O)CNC(=O)[C@H](CC1=CC=CC=C1)NC(=O)[C@H](CC1=CC=CC=C1)NC(=O)[C@H](CCC(N)=O)NC(=O)[C@H](CCC(N)=O)NC(=O)[C@@H]1CCCN1C(=O)[C@H](CCCC[NH3+])NC(=O)[C@@H]1CCCN1C(=O)[C@@H]([NH3+])CCCNC(N)=[NH2+])C(N)=O
- H2O (WATER; mnx:WATER), H2O, charge 0, SMILES [H]O[H]
EC numbers: 3.4.11.9 (Xaa-Pro aminopeptidase)

The same reaction in each source database:
- SABIO-RK 15462: H2O + Substance P = Arg-Pro + Lys-Pro-Gln-Gln-Phe-Phe-Gly-Leu-Met-NH2
